Organism: Homo sapiens

Regulation collected from pathway and interaction resources:
- Signalling regulators without a cited paper, each activates [this gene product]: CDK6, NEK4 [Wang]
- Binding partners, no direction known: BLZF1 [HuRI, IntAct; PMID 20211142, 25416956]; POLR2M [HPRD, SPIKE; PMID 16169070]; POLR2M [HPRD, SPIKE; PMID 16169070]

Intercellular roles and location: intracellular

Target: ZNF410
Identifier: Q86VK4
Protein name: Zinc finger protein 410